lysine-rich coiled-coil protein 1
KEGG ortholog K29003
Symbol: KRCC1

Genes in model organisms
  Homo sapiens (human): KRCC1
  Rattus norvegicus (rat): Krcc1
